Reaction: UDP (MNXM1102128) + a neolactoside nLc8Cer(d18:1(4E)) (MNXM730989) = UDP-alpha-D-galactose (MNXM1104754) + a neolactoheptaosylceramide (MNXM164475)
Not balanced or not checked.
Compounds:
- UDP (MNXM1102128; chebi:58223), C9H11N2O12P2, charge -3, SMILES O=C1C=CN([C@@H]2O[C@H](COP(=O)([O-])OP(=O)([O-])[O-])[C@@H](O)[C@H]2O)C(=O)N1
- a neolactoside nLc8Cer(d18:1(4E)) (MNXM730989; chebi:63085), C73H125N4O43*, charge 0, SMILES [*]C(=O)N[C@@H](CO[C@@H]1O[C@H](CO)[C@@H](O[C@@H]2O[C@H](CO)[C@H](O)[C@H](O[C@@H]3O[C@H](CO)[C@@H](O[C@@H]4O[C@H](CO)[C@H](O)[C@H](O[C@@H]5O[C@H](CO)[C@@H](O[C@@H]6O[C@H](CO)[C@H](O)[C@H](O[C@@H]7O[C@H](CO)[C@@H](O[C@@H]8O[C@H](CO)[C@H](O)[C@H](O)[C@H]8O)[C@H](O)[C@H]7NC(C)=O)[C@H]6O)[C@H](O)[C@H]5NC(C)=O)[C@H]4O)[C@H](O)[C@H]3NC(C)=O)[C@H]2O)[C@H](O)[C@H]1O)[C@H](O)/C=C/CCCCCCCCCCCCC
- UDP-alpha-D-galactose (MNXM1104754; chebi:66914), C15H22N2O17P2, charge -2, SMILES O=C1C=CN([C@@H]2O[C@H](COP(=O)([O-])OP(=O)([O-])O[C@H]3O[C@H](CO)[C@H](O)[C@H](O)[C@H]3O)[C@@H](O)[C@H]2O)C(=O)N1
- a neolactoheptaosylceramide (MNXM164475; metacycM:Neolactoheptaosylceramides), C67H115N4O38*, charge 0, SMILES [*]C(=O)N[C@@H](CO[C@@H]1O[C@H](CO)[C@@H](O[C@@H]2O[C@H](CO)[C@H](O)[C@H](O[C@@H]3O[C@H](CO)[C@@H](O[C@@H]4O[C@H](CO)[C@H](O)[C@H](O[C@@H]5O[C@H](CO)[C@@H](O[C@@H]6O[C@H](CO)[C@H](O)[C@H](O[C@@H]7O[C@H](CO)[C@@H](O)[C@H](O)[C@H]7NC(C)=O)[C@H]6O)[C@H](O)[C@H]5NC(C)=O)[C@H]4O)[C@H](O)[C@H]3NC(C)=O)[C@H]2O)[C@H](O)[C@H]1O)[C@H](O)/C=C/CCCCCCCCCCCCC

The same reaction in each source database:
- MetaCyc: UDP-alpha-D-galactose + a neolactoheptaosylceramide => a neolactooctaosylceramide + UDP + H+
- ModelSEED: UDP-D-galactopyranose + Neolactoheptaosylceramides = UDP + Neolactooctaosylceramides

Names: neolactotriaosylceramide beta-1,4-galactosyltransferase
EC numbers: 2.4.1.275 (neolactotriaosylceramide beta-1,4-galactosyltransferase)
Source identifiers: MetaCyc RXN-18308, ModelSEED rxn47012
MetaNetX MNXR121584
